Automatic matches of the figure's words to Homo sapiens gene names (unchecked): PRLR, PRL, JAK2

Caption: Working models for the failure of PRL-PRLR-JAK2-STAT5 signaling to activate proliferation in adult human β-cells. A: In non-β-cells, such as mammary epithelium or lymphocytes, PRL binds to the hPRLR, activating JAK2, which recruits and phosphorylates (P) STAT5, which then dimerizes and transits to the nucleus, where it binds to promoters of genes associated with proliferation, such as cyclins and cdks. In some cell types JAK2-STAT5 activation may also recruit signaling molecules that activate signaling in the PI3K/Akt/PKB pathway or the Ras/Raf/MAPK pathway, which may contribute to proliferation. B: In the normal adult β-cell, the hPRLR is absent. Therefore, PRL fails to activate JAK2-STAT5 signaling, nuclear trafficking, or proliferation. C: Adenoviral expression of high levels of mouse Stat5a bypasses the absent hPRLR, leads to Stat5 phosphorylation by undefined kinases, activates all three d-cyclins and cdk4, permits their nuclear translocation, and results in proliferation. It is possible, but unknown, whether overexpression of Stat5 may influence PI3K/Akt/PKB or MAPK signaling in human islets or whether it alters restrictive DNA or histone modifications such as methylation (Me) or acetylation (Ac) that may prevent replication. D: Reconstitution of functional hPRLR on human β-cells restores JAK2-STAT5 phosphorylation and STAT5A nuclear translocation but still fails to activate proliferation. This could result from unknown irreversible epigenetic changes, increases in suppressors of cytokine signaling (e.g., CISH), increases in CDKIs (e.g., p18/CDKN2C), or other unknown mechanisms in adult human β-cells. See text for details.
Paper: Augmented Stat5 Signaling Bypasses Multiple Impediments to Lactogen-Mediated Proliferation in Human β-Cells. Hainan Chen, et al. Diabetes. 2015 Nov;64(11):3784-3797. PMC4613973, F8
Pathway figure: Working models for the failure of PRL-PRLR-JAK2-STAT5 signaling to activate proliferation in adult human Beta-cells
